DHRS4 (Homo sapiens): relations recorded in HumanCyc
The pairs below are inferred automatically from reactions and complexes. Any citations are for those, not for the pair itself.

DHRS4 catalyses a step that follows the step catalysed by ABCA4 [PMID 9490294, 9705317, 10075733, 11123914, 11245473, 12036956 and 4 more].
DHRS4 catalyses a step that precedes the step catalysed by RBP4 [PMID 2444024].
DHRS4 controls consumption of secondary alcohol.
DHRS4 controls production of ketone.